MNXR120885: reaction in the MetaNetX namespace

Reaction: a mature peptidoglycan (with L-alanyl-gamma-D-glutamyl-meso-2,6-diaminopimeloyl-D-alanine tetrapeptide) + a nascent peptidoglycan (meso-DAP containing) with GlcNAc non-reducing terminus = a nascent peptidoglycan (meso-DAP containing)
Not balanced or not checked.
Compounds:
- a mature peptidoglycan (with L-alanyl-gamma-D-glutamyl-meso-2,6-diaminopimeloyl-D-alanine tetrapeptide) (MNXM148802; metacycM:CPD-17986), C37H56N7O20*, charge -2, SMILES [*]O[C@H]1[C@H](O)[C@@H](NC(C)=O)[C@H](O[C@@H]2C3COC(O3)[C@H](NC(C)=O)[C@H]2O[C@H](C)C(=O)N[C@@H](C)C(=O)N[C@H](CCC(=O)N[C@@H](CCC[C@@H]([NH3+])C(=O)[O-])C(=O)N[C@H](C)C(=O)[O-])C(=O)[O-])O[C@@H]1CO
- a nascent peptidoglycan (meso-DAP containing) with GlcNAc non-reducing terminus (MNXM166801; metacycM:CPD-18808), C92H147N7O27P2, charge -4, SMILES CC(=O)N[C@H]1[C@H](O[C@H]2[C@H](O[C@H](C)C(=O)N[C@@H](C)C(=O)N[C@H](CCC(=O)N[C@@H](CCC[C@@H]([NH3+])C(=O)[O-])C(=O)N[C@H](C)C(=O)[O-])C(=O)[O-])[C@@H](NC(C)=O)[C@@H](OP(=O)([O-])OP(=O)([O-])OC/C=C(/C)CC/C=C(/C)CC/C=C(/C)CC/C=C(/C)CC/C=C(/C)CC/C=C(/C)CC/C=C(/C)CC/C=C(/C)CC/C=C(\C)CC/C=C(\C)CCC=C(C)C)O[C@@H]2CO)O[C@H](CO)[C@@H](O)[C@@H]1O
- a nascent peptidoglycan (meso-DAP containing) (MNXM166800; metacycM:CPD-18807), C129H203N14O47P2*, charge -6, SMILES [*]O[C@H]1[C@H](O)[C@@H](NC(C)=O)[C@H](O[C@H]2[C@H](O[C@H](C)C(=O)N[C@@H](C)C(=O)N[C@H](CCC(=O)N[C@@H](CCC[C@@H]([NH3+])C(=O)[O-])C(=O)N[C@H](C)C(=O)[O-])C(=O)[O-])[C@@H](NC(C)=O)[C@H](O[C@H]3[C@H](O)[C@@H](NC(C)=O)[C@H](O[C@H]4[C@H](O[C@H](C)C(=O)N[C@@H](C)C(=O)N[C@H](CCC(=O)N[C@@H](CCC[C@@H]([NH3+])C(=O)[O-])C(=O)N[C@H](C)C(=O)[O-])C(=O)[O-])[C@@H](NC(C)=O)[C@@H](OP(=O)([O-])OP(=O)([O-])OC/C=C(/C)CC/C=C(/C)CC/C=C(/C)CC/C=C(/C)CC/C=C(/C)CC/C=C(/C)CC/C=C(/C)CC/C=C(/C)CC/C=C(\C)CC/C=C(\C)CCC=C(C)C)O[C@@H]4CO)O[C@@H]3CO)O[C@@H]2CO)O[C@@H]1CO
EC numbers: 4.2.2.f

The same reaction in each source database:
- MetaCyc RXN-17393: a nascent peptidoglycan (meso-DAP containing) => a mature peptidoglycan (with L-alanyl-gamma-D-glutamyl-meso-2,6-diaminopimeloyl-D-alanine tetrapeptide) + a nascent peptidoglycan (meso-DAP containing) with GlcNAc non-reducing terminus
